Source: MetaCyc pathway diagram

Processes:
1. 2,4',7-trihydroxyisoflavanone => H2O + daidzein
   catalysed by: 2-hydroxyisoflavanone dehydratase (inhibited by p-chloromercuriphenylsulfonate, (R,R)-2,3-butanediol); 2-hydroxyisoflavanone dehydratase
2. daidzein + SAM => formononetin + H+ + SAH
   catalysed by: isoflavone-4'-O-methyltransferase [cytoplasm] (needs or is activated by p-chloromercuribenzoate [cytoplasm]) (inhibited by SAH [cytoplasm])
3. 2,4',7-trihydroxyisoflavanone + SAM => H+ + (2R,3S)-2,7-dihydroxy-4'-methoxyisoflavanone + SAH
   catalysed by: 2,7,4'-trihydroxyisoflavanone-4'-O-methyltransferase
4. (2R,3S)-2,7-dihydroxy-4'-methoxyisoflavanone => H2O + formononetin
   catalysed by: 2,7,5-trihydroxy-4'-methoxyisoflavanone dehydratase [multifunctional]

Pathway name: formononetin biosynthesis

Identifier: PWY-2321
